methylphenyl carbinol
Pediculus humanus capitis, Comparative Toxicogenomics Database, MeSH C002017

Effects on cell and tissue processes:
- methylphenyl carbinol results in increased positive regulation of chemorepellent activity (PMID 26494014)
